ZFP2 (zinc finger protein 2 homolog (mouse))
Signalling relations curated in SPIKE. Organism: Homo sapiens.

Interacts with: PTPN12 (Y2H) [PMID 15231748]